# AASS
Organism: Homo sapiens

Complexes listed under this subunit:
1. AASS x2 [PDB; PDB:5o1o, PDB:8e8t, PDB:8e8u, PDB:5l78, PDB:8e8v, PDB:8dda]